MNXR130633: cruzipain

Reaction: FSKQ-N-(2,4-dinitrophenyl)ethylenediamine + 2-Aminobenzoyl-KLG = 2-Aminobenzoyl-KLGFSKQ-N-(2,4-dinitrophenyl)ethylenediamine + H2O
Not balanced or not checked.
EC numbers: 3.4.22.51 (cruzipain)

The same reaction in each source database:
- SABIO-RK 11600: H2O + 2-Aminobenzoyl-KLGFSKQ-N-(2,4-dinitrophenyl)ethylenediamine = FSKQ-N-(2,4-dinitrophenyl)ethylenediamine + 2-Aminobenzoyl-KLG
